Organism: Homo sapiens

Complexes listed under this subunit:
1. [this subunit] x2 [PDB; PDB:5ray, PDB:5rb1, PDB:5r7x, PDB:5ram, PDB:5rah, PDB:5rad, PDB:5rae, PDB:5raf]

Subunit: KDM3B